Automatic matches of the figure's words to Homo sapiens gene names (unchecked): GYPE, GPI, EEF1A2, GJB6

Caption: a ∣ Model based on the influential proposal by Albin and colleagues, according to which the output of the basal ganglia is determined by the balance between the direct pathway — which involves direct striatonigral inhibitory connections that promote behaviour — and the indirect pathway — which involves relays in the external globus pallidus (GPe) and subthalamic nucleus (STN), and suppresses behaviour. The balance between these two projections was thought to be regulated by afferent dopaminergic signals from the substantia nigra pars compacta (SNc) and the ventral tegmental area (VTA) acting on differentially distributed D1 and D2 dopamine receptors. b ∣ Recent anatomical investigations have revealed a rather more complex organization in which the transformations that are applied to the inputs to generate outputs are less easy to predict. GPe, globus pallidus pars externa; GPi, globus pallidus pars interna; SNr, substantia nigra pars reticulata. Figure is modified from REF. © P. Redgrave (2007).
Paper: Goal-directed and habitual control in the basal ganglia: implications for Parkinson’s disease. Peter Redgrave, et al. Nat Rev Neurosci. ;11(11):760-772. PMC3124757, F1
Pathway figure: Goal-directed and habitual control in the basal ganglia: implications for Parkinson’s disease
